Future of Antifungal Drug Therapy: Novel Compounds and Targets
The Future of Antifungal Drug Therapy: Novel Compounds and Targets. Caroline Mota Fernandes, et al. Antimicrob Agents Chemother. 2021 Feb;65(2):e01719-20. PMC7848987, F2

New antifungal drugs and targets. Acylhydrazones impair the production of glucosylceramide. T-2307 and ilicicolin H act by inhibiting the mitochondrial respiratory chain complexes. AR-12, olorofilm, and mohangamides target metabolism-related enzymes. Tacrolimus and cyclosporine inhibit the fungal calcineurin (Crz1) pathway. ACS, acetyl-CoA synthetase.

Automatic matches of the figure's words to Homo sapiens gene names (unchecked): B3GNT2, SIT1, SLC6A20, PLA2G15, ACSS2, ACCS, DHODH
